DDB2: pathway-derived functional interactions
Reactome functional interaction network. Organism: Homo sapiens.

DDB2 acts on [catalysis, same complex, shared input] RPS27A, UBA52, UBB, UBC.
DDB2 is acted on by [activation] ACTB, ACTL6A, ACTR5, ACTR8, INO80, INO80B, INO80C, INO80D, INO80E, MCRS1, NFRKB, RUVBL1, TFPT, YY1.
DDB2 is acted on by [catalysis, expression control] TP53.
DDB2 is acted on by [catalysis, same complex] COPS2, COPS3, COPS4, COPS5, COPS6, COPS7A, COPS7B, COPS8, GPS1.
DDB2 is acted on by [catalysis] RNF111, TP63, TP73.
DDB2 is acted on by [expression control] BRCA1, NFIC.
DDB2 is functionally linked, without direction, to [same complex, shared input] CAND1, CCDC22, CCNH, CDK7, CETN2, CHD1L, COMMD1, ERCC1, ERCC2, ERCC3, ERCC4, ERCC5, GTF2H1, GTF2H2, GTF2H3, GTF2H4, GTF2H5, MNAT1, NEDD8, PARP1, PCNA, POLD1, POLD2, POLD3, POLD4, POLK, RAD23B, RFC1, RFC2, RFC3, RFC4, RFC5, RPA1, RPA2, RPA3, UBE2M, XPA, XPC.
DDB2 is functionally linked, without direction, to [same complex] CUL4A, CUL4B, DDB1, RBX1, SUMO1, SUMO2, SUMO3, USP24.
DDB2 is functionally linked, without direction, to [shared input] UBE2N, UBE2V2.